Ganglioside GalGal-GD1b(t18:0)

SwissLipids class SLM:000758453.
Synonyms: alpha-D-galactosyl-(1->3)-alpha-D-galactosyl-(1->3)-beta-D-galactosyl-(1->3)-N-acetyl-beta-D-galactosaminyl-(1->4)-[N-acetyl-alpha-neuraminosyl-(2->8)-N-acetyl-alpha-neuraminosyl-(2->3)]-beta-D-galactosyl-(1->4)-beta-D-glucosyl-(1<->1')-ceramide(t18:0)(2-)
Parent class: alpha-D-galactosyl-(1->3)-alpha-D-galactosyl-(1->3)-beta-D-galactosyl-(1->3)-N-acetyl-beta-D-galactosaminyl-(1->4)-[N-acetyl-alpha-neuraminosyl-(2->8)-N-acetyl-alpha-neuraminosyl-(2->3)]-beta-D-galactosyl-(1->4)-beta-D-glucosyl-(11')-ceramide(2-) 
Formula: C79H133N4O50R
SMILES: [C@@]1(O[C@]([C@@H]([C@H](C1)O)NC(C)=O)([C@@H]([C@@H](CO)O)O)[H])(C([O-])=O)O[C@@H]([C@H]([C@@]2(O[C@](O[C@H]3[C@H]([C@H](O[C@H]([C@@H]3O)O[C@@H]4[C@H](O[C@@H](OC[C@@H]([C@@H]([C@@H](CCCCCCCCCCCCCC)O)O)NC(=O)*)[C@@H]([C@H]4O)O)CO)CO)O[C@H]5[C@@H]([C@H]([C@@H](O)[C@H](O5)CO)O[C@@H]6O[C@@H]([C@@H]([C@@H]([C@H]6O)O[C@H]7O[C@@H]([C@@H]([C@@H]([C@H]7O)O[C@H]8O[C@@H]([C@@H]([C@@H]([C@H]8O)O)O)CO)O)CO)O)CO)NC(C)=O)(C[C@H](O)[C@H]2NC(=O)C)C([O-])=O)[H])O)CO
ChEBI: CHEBI:141788
Lipid structures in the class: 85